Organism: Homo sapiens
Category: Metabolite Pathway / Disease

## Steps
1. Reduced adrenal ferredoxin + Cholesterol + Hydrogen Ion + Oxygen => Water + Oxidized adrenal ferredoxin + 22b-Hydroxycholesterol; catalyst: Cholesterol side-chain cleavage enzyme, mitochondrial (CYP11A1); EC 1.14.15.6; in Mitochondrion
2. Reduced adrenal ferredoxin + Hydrogen Ion + 22b-Hydroxycholesterol + Oxygen => Water + Oxidized adrenal ferredoxin + 20a,22b-Dihydroxycholesterol; catalyst: Cholesterol side-chain cleavage enzyme, mitochondrial (CYP11A1); EC 1.14.15.6; in Mitochondrion
3. 2 Reduced adrenal ferredoxin + 2 Hydrogen Ion + 20a,22b-Dihydroxycholesterol + Oxygen => Pregnenolone + 2 Water + 2 Oxidized adrenal ferredoxin + 4-Methylpentanal; catalyst: Cholesterol side-chain cleavage enzyme, mitochondrial (CYP11A1); EC 1.14.15.6; in Mitochondrion
4. Pregnenolone + NAD => NADH + Progesterone + Hydrogen Ion; catalyst: 3 beta-hydroxysteroid dehydrogenase/Delta 5-->4-isomerase type 1 (HSD3B1); in Endoplasmic Reticulum Membrane
5. Transport: Progesterone [Endoplasmic Reticulum] => Progesterone [Cytoplasm]
6. Reduced adrenal ferredoxin + Progesterone + Oxygen => 11b-Hydroxyprogesterone + Water + Oxidized adrenal ferredoxin; catalyst: Cytochrome P450 11B2, mitochondrial (CYP11B2); in Mitochondrion
7. Hydrogen Ion + NADPH + Progesterone <=> 5a-Pregnane-3,20-dione + NADP; catalyst: 3-oxo-5-beta-steroid 4-dehydrogenase (AKR1D1); EC 1.3.1.3; in Cytoplasm
8. Reduced adrenal ferredoxin + Cholesterol + Hydrogen Ion + Oxygen => Water + Oxidized adrenal ferredoxin + 20α-Hydroxycholesterol; catalyst: Cholesterol side-chain cleavage enzyme, mitochondrial (CYP11A1); EC 1.14.15.6; in Mitochondrion
9. 20α-Hydroxycholesterol + Reduced adrenal ferredoxin + Hydrogen Ion + Oxygen => Water + Oxidized adrenal ferredoxin + 20a,22b-Dihydroxycholesterol; catalyst: Cholesterol side-chain cleavage enzyme, mitochondrial (CYP11A1); EC 1.14.15.6; in Mitochondrion
10. 20α-Hydroxycholesterol + NADPH + Hydrogen Ion + Oxygen => Water + 17a,20a-Dihydroxycholesterol + NADP; catalyst: Steroid 17-alpha-hydroxylase/17,20 lyase (CYP17A1); in Mitochondrion
11. Reduced adrenal ferredoxin + Hydrogen Ion + 17a,20a-Dihydroxycholesterol + Oxygen => Water + Oxidized adrenal ferredoxin + 4-Methylpentanal + 17a-Hydroxypregnenolone; catalyst: Cholesterol side-chain cleavage enzyme, mitochondrial (CYP11A1); EC 1.14.15.6; in Mitochondrion
12. Oxygen + NADPH + 17a-Hydroxypregnenolone + Hydrogen Ion <=> Water + 17α,21-Dihydroxypregnenolone + NADP; catalyst: Steroid 21-hydroxylase (CYP21A2); EC 1.14.99.10; in Endoplasmic Reticulum Membrane
13. NAD + 17α,21-Dihydroxypregnenolone => NADH + Cortexolone + Hydrogen Ion; catalyst: 3 beta-hydroxysteroid dehydrogenase/Delta 5-->4-isomerase type 1 (HSD3B1); in Endoplasmic Reticulum Membrane
14. Cortexolone + Reduced adrenal ferredoxin + Oxygen => Cortisol + Water + Oxidized adrenal ferredoxin; catalyst: Cytochrome P450 11B1, mitochondrial (CYP11B1); EC 1.14.15.4; in Mitochondrion
15. Cortisol + NADP => Cortisone + NADPH + Hydrogen Ion; catalyst: Corticosteroid 11-beta-dehydrogenase isozyme 2 (HSD11B2); EC 1.1.1.-; in Endoplasmic Reticulum Membrane
16. NADH + Cortisol + Hydrogen Ion <=> NAD + 11b,17a,21-Trihydroxypreg-nenolone; catalyst: 3 beta-hydroxysteroid dehydrogenase/Delta 5-->4-isomerase type 2 (HSD3B2); in Endoplasmic Reticulum Membrane
17. Reduced adrenal ferredoxin + 17α,21-Dihydroxypregnenolone + Oxygen => Water + Oxidized adrenal ferredoxin + 11b,17a,21-Trihydroxypreg-nenolone; catalyst: Cytochrome P450 11B1, mitochondrial (CYP11B1); EC 1.14.15.4; in Mitochondrion
18. NAD + 17a-Hydroxypregnenolone => NADH + 17-Hydroxyprogesterone + Hydrogen Ion; catalyst: 3 beta-hydroxysteroid dehydrogenase/Delta 5-->4-isomerase type 1 (HSD3B1); in Endoplasmic Reticulum Membrane
19. Reduced adrenal ferredoxin + 17-Hydroxyprogesterone + Oxygen => Water + Oxidized adrenal ferredoxin + 21-Deoxycortisol; catalyst: Cytochrome P450 11B1, mitochondrial (CYP11B1); EC 1.14.15.4; in Mitochondrion
20. Tetrahydrocorticosterone + NADP <=> 11b,21-Dihydroxy-5b-pregnane-3,20-dione + NADPH; catalyst: Aldo-keto reductase family 1 member C4 (AKR1C4); in Cytoplasm
21. 3a-Hydroxy-5b-pregnane-20-one + NADP <=> Hydrogen Ion + 5a-Pregnane-3,20-dione + NADPH; catalyst: Aldo-keto reductase family 1 member C4 (AKR1C4); in Cytoplasm
22. 11b,21-Dihydroxy-3,20-oxo-5b-pregnan-18-al + NADP => Aldosterone + NADPH; catalyst: 3-oxo-5-beta-steroid 4-dehydrogenase (AKR1D1); EC 1.3.1.3; in Cytoplasm
23. Tetrahydrocortisol + NADP <=> Hydrogen Ion + Dihydrocortisol + NADPH; catalyst: Aldo-keto reductase family 1 member C4 (AKR1C4); in Cytoplasm
24. Dihydrocortisol + NADP <=> Hydrogen Ion + Cortisol + NADPH; catalyst: 3-oxo-5-beta-steroid 4-dehydrogenase (AKR1D1); EC 1.3.1.3; in Cytoplasm
25. 11b,21-Dihydroxy-3,20-oxo-5b-pregnan-18-al + NADPH => 3a,11b,21-Trihydroxy-20-oxo-5b-pregnan-18-al + NADP; catalyst: Aldo-keto reductase family 1 member C4 (AKR1C4); in Cytoplasm
26. Tetrahydrocortisone + NADP <=> Hydrogen Ion + 17a,21-Dihydroxy-5b-pregnane-3,11,20-trione + NADPH; catalyst: Aldo-keto reductase family 1 member C4 (AKR1C4); in Cytoplasm
27. 17a,21-Dihydroxy-5b-pregnane-3,11,20-trione + NADP <=> Hydrogen Ion + Cortisone + NADPH; catalyst: 3-oxo-5-beta-steroid 4-dehydrogenase (AKR1D1); EC 1.3.1.3; in Cytoplasm
28. Tetrahydrocorticosterone + NADP => 3a,21-Dihydroxy-5b-pregnane-11,20-dione + NADPH + Hydrogen Ion; catalyst: Corticosteroid 11-beta-dehydrogenase isozyme 1 (HSD11B1); EC 1.1.1.146; in Endoplasmic Reticulum Membrane
29. 3a,21-Dihydroxy-5b-pregnane-11,20-dione + NADP => 21-Hydroxy-5b-pregnane-3,11,20-trione + Hydrogen Ion + NADPH; catalyst: Aldo-keto reductase family 1 member C4 (AKR1C4); in Cytoplasm
30. 21-Deoxycortisol + Oxygen + Reduced acceptor => Water + Acceptor + Cortisol; catalyst: Steroid 21-hydroxylase (CYP21A2); EC 1.14.99.10; in Endoplasmic Reticulum Membrane
31. Water + 21-Deoxycortisol + Acceptor => Oxygen + Reduced acceptor + 11b-Hydroxyprogesterone; catalyst: Steroid 17-alpha-hydroxylase/17,20 lyase (CYP17A1); in Endoplasmic Reticulum Membrane
32. Oxygen + Reduced acceptor + 11b-Hydroxyprogesterone => Water + Corticosterone + Acceptor; catalyst: Steroid 21-hydroxylase (CYP21A2); EC 1.14.99.10; in Endoplasmic Reticulum Membrane
33. Corticosterone => 11b,21-Dihydroxy-5b-pregnane-3,20-dione; spontaneous; in Cytoplasm
34. Reduced adrenal ferredoxin + Oxygen + Corticosterone => Water + Oxidized adrenal ferredoxin + 18-Hydroxycorticosterone; catalyst: Cytochrome P450 11B1, mitochondrial (CYP11B1); EC 1.14.15.4; in Mitochondrion
35. Reduced adrenal ferredoxin + 18-Hydroxycorticosterone + Oxygen => 2 Water + Oxidized adrenal ferredoxin + Aldosterone; catalyst: Cytochrome P450 11B2, mitochondrial (CYP11B2); in Mitochondrion
36. Corticosterone + NADP => 11-Dehydrocorticosterone + NADPH; catalyst: Corticosteroid 11-beta-dehydrogenase isozyme 2 (HSD11B2); EC 1.1.1.-; in Endoplasmic Reticulum
37. 11-Dehydrocorticosterone => 21-Hydroxy-5b-pregnane-3,11,20-trione; spontaneous; in Cytoplasm
38. Oxygen + Progesterone + Reduced acceptor => Water + 17-Hydroxyprogesterone + Acceptor; catalyst: Steroid 17-alpha-hydroxylase/17,20 lyase (CYP17A1); in Endoplasmic Reticulum Membrane
39. Oxygen + 17-Hydroxyprogesterone + Reduced acceptor => Water + Acceptor + Cortexolone; catalyst: Steroid 21-hydroxylase (CYP21A2); EC 1.14.99.10; in Endoplasmic Reticulum Membrane
40. Oxygen + Progesterone + Reduced acceptor => Water + Acceptor + Deoxycorticosterone; catalyst: Steroid 21-hydroxylase (CYP21A2); EC 1.14.99.10; in Endoplasmic Reticulum Membrane
41. Reduced adrenal ferredoxin + Deoxycorticosterone + Oxygen => Water + Oxidized adrenal ferredoxin + Corticosterone; catalyst: Cytochrome P450 11B1, mitochondrial (CYP11B1); EC 1.14.15.4; in Mitochondrion
42. Oxygen + Pregnenolone + Reduced acceptor => Water + Acceptor + 21-Hydroxypregnenolone; catalyst: Steroid 21-hydroxylase (CYP21A2); EC 1.14.99.10; in Endoplasmic Reticulum Membrane
43. NAD + 21-Hydroxypregnenolone => NADH + Deoxycorticosterone + Hydrogen Ion; catalyst: 3 beta-hydroxysteroid dehydrogenase/Delta 5-->4-isomerase type 1 (HSD3B1); in Endoplasmic Reticulum Membrane
44. Oxygen + Pregnenolone + Reduced acceptor => Water + Acceptor + 17a-Hydroxypregnenolone; catalyst: Steroid 17-alpha-hydroxylase/17,20 lyase (CYP17A1); in Endoplasmic Reticulum Membrane

## Linked pathways
Steroid Biosynthesis (SMP0000023) via Cholesterol

## Proteins
Steroid 21-hydroxylase (CYP21A2, P08686); Cytochrome P450 11B1, mitochondrial (CYP11B1, P15538); Cholesterol side-chain cleavage enzyme, mitochondrial (CYP11A1, P05108); Corticosteroid 11-beta-dehydrogenase isozyme 2 (HSD11B2, P80365); Corticosteroid 11-beta-dehydrogenase isozyme 1 (HSD11B1, P28845); Reduced adrenal ferredoxin; Oxidized adrenal ferredoxin; Steroid 17-alpha-hydroxylase/17,20 lyase (CYP17A1, P05093); 3-oxo-5-beta-steroid 4-dehydrogenase (AKR1D1, P51857); 3 beta-hydroxysteroid dehydrogenase/Delta 5-->4-isomerase type 1 (HSD3B1, P14060); 3 beta-hydroxysteroid dehydrogenase/Delta 5-->4-isomerase type 2 (HSD3B2, P26439); Cytochrome P450 11B2, mitochondrial (CYP11B2, P19099); Aldo-keto reductase family 1 member C4 (AKR1C4, P17516)

## Metabolites
11-Dehydrocorticosterone; 11b,17a,21-Trihydroxypreg-nenolone; 11b,21-Dihydroxy-3,20-oxo-5b-pregnan-18-al; 11b,21-Dihydroxy-5b-pregnane-3,20-dione; 11b-Hydroxyprogesterone; 17-Hydroxyprogesterone; 17a,20a-Dihydroxycholesterol; 17a,21-Dihydroxy-5b-pregnane-3,11,20-trione; 17a-Hydroxypregnenolone; 17α,21-Dihydroxypregnenolone; 18-Hydroxycorticosterone; 20a,22b-Dihydroxycholesterol; 20α-Hydroxycholesterol; 21-Deoxycortisol; 21-Hydroxy-5b-pregnane-3,11,20-trione; 21-Hydroxypregnenolone; 22b-Hydroxycholesterol; 3a,11b,21-Trihydroxy-20-oxo-5b-pregnan-18-al; 3a,21-Dihydroxy-5b-pregnane-11,20-dione; 3a-Hydroxy-5b-pregnane-20-one; 4-Methylpentanal; 5a-Pregnane-3,20-dione; Acceptor; Aldosterone; Cholesterol; Cortexolone; Corticosterone; Cortisol; Cortisone; Deoxycorticosterone; Dihydrocortisol; Hydrogen Ion; NAD; NADH; NADP; NADPH; Oxygen; Pregnenolone; Progesterone; Reduced acceptor; Tetrahydrocorticosterone; Tetrahydrocortisol; Tetrahydrocortisone; Water

## Description
11-beta-Hydroxylase Deficiency, also called congenital adrenal hyperplasia (CAH), is an autosomal recessive disorder and caused by a defective 11-beta-hydroxylase. 11-beta-hydroxylase catalyzes the conversion of cortexolone into cortisol which is useful for maintaining blood sugar levels and suppressing inflammation. This disorder is characterized by a large accumulation of cortexolone in the endoplasmic reticulum (ER). Symptoms of the disorder include abnormality of hair growth rate and menstrual cycle. It is estimated that 11-beta-hydroxylase deficiency affects 1 in 100,000 to 200,000 newborns.

## References
PMID 9221273, PMID 19029289, PMID 3061784, PMID 13092959, PMID 23770321, PMID 1654556, PMID 1944596, PMID 29162485, PMID 9226548, PMID 6282849, PMID 8274401, PMID 7650035, PMID 7626489, PMID 20522910, PMID 18407998, PMID 18848863, PMID 1594605, PMID 1346492, PMID 8439335, PMID 7903314, PMID 2022736

Pathway: 11-beta-Hydroxylase Deficiency (CYP11B1) (SMP0000575, PW000551)